ALOX5-CD40-PIK3R1 complex
Homo sapiens, CORUM

The study reveals an alternative ROS (reactive oxygen species) production pathway that involves 5-lipoxygenase (ALOX5) and is triggered by CD40 ligation. Via activation of cytosolic phospholipase A2, arachidonic acid is synthesized, and this process may ultimately enhance the production of ROS by 5-lipoxygenase.

Functions: positive regulation of p38MAPK cascade; reactive oxygen species biosynthetic process
Cell line: HEK293 cells; Raji B cells
Purification: coimmunoprecipitation
Reference: PMID 21200133

Subunits (3):
- ALOX5 (arachidonate 5-lipoxygenase): Polyunsaturated fatty acid 5-lipoxygenase
- CD40 (CD40 molecule): Tumor necrosis factor receptor superfamily member 5
- PIK3R1 (phosphoinositide-3-kinase regulatory subunit 1): Phosphatidylinositol 3-kinase regulatory subunit alpha
